Target: RDH14
Organism: Homo sapiens
Identifier: Q9HBH5
Protein name: Retinol dehydrogenase 14

Regulation collected from pathway and interaction resources:
AR (Androgen receptor) regulates transcription of RDH14 [HTRIdb; PMID 20610535]

Intercellular roles and location: intracellular